Pathway figure: Proposed model of the phospholipase C4 pathway and its central role in the tight crosstalk between Ca2+ and ROS in Ca2+-mediated ferroptotic cell death downstream of resistosome activation
Paper: Rice phospholipase C4 enhances Ca2+ and ROS bursts during effector-triggered immunity to induce ferroptotic cell death. Nam Khoa Nguyen, et al. Plant Commun. 2026 Jan 12;7(1). PMC12902295, F7

Caption: Proposed model of the phospholipase C4 pathway and its central role in the tight crosstalk between Ca2+ and ROS in Ca2+-mediated ferroptotic cell death downstream of resistosome activation.In plants, apoplastic Ca2+ ions are released and imported into the cytoplasm through calcium channels and resistosomes to drive iron- and ROS-dependent ferroptotic cell death. Elevated intracellular Ca2+ stimulates PLC localization and activity. At the plasma membrane, PLC4 hydrolyzes PIP2 to generate DAG and IP3. IP3 is recognized by its receptor in the ER and promotes Ca2+ release from ER stores. Increased intracellular Ca2+ further enhances PLC activity, producing additional DAG and IP3. ROS sensors detect accumulated ROS and subsequently activate calcium channels, resulting in sustained cytosolic Ca2+ elevation. Cytoplasmic Ca2+ regulates Rboh during ROS production. In the cytoplasm, ROS reacts with ferrous (Fe2+) ions to initiate the Fenton reaction, leading to lipid peroxidation and ferroptosis. EGTA chelates apoplastic Ca²⁺. Neomycin inhibits the PLC substrate PIP2. NDP blocks transmembrane L-type calcium channel activity. TFP stimulates Ca²⁺ release via IP3-gated calcium channels in the ER. ASM, a salicylic acid analog, may regulate defense-gene expression and systemic acquired resistance (SAR). Arrows and T-shaped lines indicate activation or inhibition, respectively. Bold lines indicate the major pathway in which PLC, acting downstream of the resistosome, enhances Ca2+ and ROS accumulation to induce ferroptosis. The dotted line represents a hypothetical event. ER, endoplasmic reticulum; PIP2, phosphatidylinositol 4,5-bisphosphate; DAG, diacylglycerol; IP3, inositol 1,4,5-triphosphate; Rboh, respiratory burst oxidase homologs; NDP, nifedipine; TFP, trifluoperazine dihydrochloride; ASM, acibenzolar-S-methyl; EGTA, ethylene glycol-bis(2-aminoethylether)-N,N,N′,N′-tetra-acetic acid; NDP, nifedipine
